Transport in Mycobacterium tuberculosis H37Rv
Subsystem of iEK1008, a genome-scale metabolic model of Mycobacterium tuberculosis H37Rv. It holds 115 reactions and 101 genes.

reaction | equation | compartment | EC | gene rule | PMID
ALAt2r: L alanine reversible transport via proton symport | L-Alanine [extracellular space] + H+ [extracellular space] ⇌ L-Alanine [cytosol] + H+ [cytosol] | several | - | - | -
CITabc: Citrate transport via ABC system | ATP [cytosol] + Citrate [extracellular space] + H2O [cytosol] → ADP [cytosol] + Citrate [cytosol] + H+ [cytosol] + Phosphate [cytosol] | several | - | - | -
CO2t: CO2 transporter via diffusion | CO2 [extracellular space] ⇌ CO2 [cytosol] | several | - | - | -
COAt | CoA [extracellular space] ⇌ CoA [cytosol] | several | - | - | -
COBALTt5: Cobalt (Co+2) transport via diffusion (extracellular to cytoplasm) | Co2+ [cytosol] ⇌ Co2+ [extracellular space] | several | - | corA | -
COt: CO transporter via diffusion | Carbon monoxide [cytosol] ⇌ Carbon monoxide [extracellular space] | several | - | - | -
CRNabc: L-carnitine transport via ABC system | ATP [cytosol] + L-Carnitine [extracellular space] + H2O [cytosol] → ADP [cytosol] + L-Carnitine [cytosol] + H+ [cytosol] + Phosphate [cytosol] | several | - | proZ and proW and proV and proX | -
ACYSBMNt | Acetyl-cystine-bimane [cytosol] ⇌ Acetyl-cystine-bimane [extracellular space] | several | - | - | -
CYTDt2: Cytidine transport in via proton symport | Cytidine [extracellular space] + H+ [extracellular space] ⇌ Cytidine [cytosol] + H+ [cytosol] | several | - | - | -
ARB_Dabc: ARB Dabc | D Arabinose [extracellular space] + ATP [cytosol] + H2O [cytosol] → ADP [cytosol] + D Arabinose [cytosol] + H+ [cytosol] + Phosphate [cytosol] | several | - | - | -
Clt: Major Facilitator(MFS) TCDB:2.A.1.14.6 | Chloride [extracellular space] ⇌ Chloride [cytosol] | several | - | Rv0143c | -
ARBabc: L-arabinose transport via ABC system | L-Arabinose [extracellular space] + ATP [cytosol] + H2O [cytosol] → ADP [cytosol] + L-Arabinose [cytosol] + H+ [cytosol] + Phosphate [cytosol] | several | 3.6.3.17 | - | -
ARBt2r: L-arabinose transport via proton symport | L-Arabinose [extracellular space] + H+ [extracellular space] ⇌ L-Arabinose [cytosol] + H+ [cytosol] | several | - | - | -
ARGt5r: ARGtiDF | L-Arginine [extracellular space] ⇌ L-Arginine [cytosol] | several | - | rocE | -
DALAt2r: D-alanine transport via proton symport | D-Alanine [extracellular space] + H+ [extracellular space] ⇌ D-Alanine [cytosol] + H+ [cytosol] | several | - | cycA | -
ASNt2r: L asparagine reversible transport via proton symport | L-Asparagine [extracellular space] + H+ [extracellular space] ⇌ L-Asparagine [cytosol] + H+ [cytosol] | several | - | ansP1 or ansP2 | -
ASPt2r: L aspartate reversible transport via proton symport | L-Aspartate [extracellular space] + H+ [extracellular space] ⇌ L-Aspartate [cytosol] + H+ [cytosol] | several | - | ansP2 or ansP1 | -
BALAt2r: Beta Alanine transport in via proton symport | Beta-Alanine [extracellular space] + H+ [extracellular space] ⇌ Beta-Alanine [cytosol] + H+ [cytosol] | several | - | gabP | -
BMNt | Bimane [cytosol] ⇌ Bimane [extracellular space] | several | - | - | -
CAATPS | ATP [cytosol] + 2 Calcium [cytosol] + H2O [cytosol] → ADP [cytosol] + 2 Calcium [extracellular space] + H+ [extracellular space] + Phosphate [cytosol] | several | - | ctpI | -
CAt4: Calcium transport inout via proton antiporter | Calcium [cytosol] + H+ [extracellular space] ⇌ Calcium [extracellular space] + H+ [cytosol] | several | - | chaA | -
DSERt2: D-serine transport via proton symport | H+ [extracellular space] + D-Serine [extracellular space] ⇌ H+ [cytosol] + D-Serine [cytosol] | several | - | cycA | -
ETHAt: Ethanolamine transport via diffusion  extracellular | Ethanolamine [extracellular space] ⇌ Ethanolamine [cytosol] | several | - | - | -
ADtr: Acetamide transport, extracellular | Acetamide [extracellular space] ⇌ Acetamide [cytosol] | several | - | - | -
GLUt2r: L glutamate transport via proton symport  reversible | L-Glutamate [extracellular space] + H+ [extracellular space] ⇌ L-Glutamate [cytosol] + H+ [cytosol] | several | - | - | -
GLYBabc: Glycine betaine transport via ABC system | ATP [cytosol] + Glycine betaine [extracellular space] + H2O [cytosol] → ADP [cytosol] + Glycine betaine [cytosol] + H+ [cytosol] + Phosphate [cytosol] | several | - | proW and proX and proZ and proV | -
GLYC3Pabc: Sn-Glycerol 3-phosphate transport via ABC system | ATP [cytosol] + Glycerol 3-phosphate [extracellular space] + H2O [cytosol] → ADP [cytosol] + Glycerol 3-phosphate [cytosol] + H+ [cytosol] + Phosphate [cytosol] | several | 3.6.3.20 | ugpC and ugpB and ugpE and ugpA | -
GLYCt: Glycerol transport via channel | Glycerol [cytosol] ⇌ Glycerol [extracellular space] | several | - | - | -
GLYt2r: Glycine reversible transport via proton symport | Glycine [extracellular space] + H+ [extracellular space] ⇌ Glycine [cytosol] + H+ [cytosol] | several | - | cycA | -
FUMt2r: Fumarate reversible transport via symport | Fumarate [extracellular space] + H+ [extracellular space] ⇌ Fumarate [cytosol] + H+ [cytosol] | several | - | dctA | -
GTHRDt2_1: Glutathione transport | ATP [cytosol] + Reduced glutathione [extracellular space] + H2O [cytosol] → ADP [cytosol] + Reduced glutathione [cytosol] + H+ [cytosol] + Phosphate [cytosol] | several | - | oppA and oppD and oppC and oppB | -
H2CO3TP | Carbonic acid [extracellular space] ⇌ Carbonic acid [cytosol] | several | - | - | -
H2Ot: H2O transport via diffusion | H2O [extracellular space] ⇌ H2O [cytosol] | several | - | - | -
GALt2: D galactose transport in via proton symport | D-Galactose [extracellular space] + H+ [extracellular space] → D-Galactose [cytosol] + H+ [cytosol] | several | - | sugI | -
H2St1: H2s transport (diffusion) | Hydrogen sulfide [cytosol] → Hydrogen sulfide [extracellular space] | several | - | - | -
H2td: Hydrogen transport | Hydrogen [cytosol] ⇌ Hydrogen [extracellular space] | several | - | - | -
HDCAt2: Hexadecanoate transport via proton symport | H+ [extracellular space] + Hexadecanoate (n-C16:0) [extracellular space] → H+ [cytosol] + Hexadecanoate (n-C16:0) [cytosol] | several | - | - | -
HISt2r: L histidine reversible transport via proton symport | H+ [extracellular space] + L-Histidine [extracellular space] ⇌ H+ [cytosol] + L-Histidine [cytosol] | several | - | - | -
GLCabc: D-glucose transport via ABC system | ATP [cytosol] + D-Glucose [extracellular space] + H2O [cytosol] → ADP [cytosol] + D-Glucose [cytosol] + H+ [cytosol] + Phosphate [cytosol] | several | 3.6.3.17 | (uspA and uspB and uspC) or (lpqY and sugA and sugB and sugC) or (Rv2038c and Rv2039c and Rv2040c and Rv2041c) | -
ID3ACALDt: Indoleacetaldehyde transport  extracellular | Indole 3 acetaldehyde [cytosol] ⇌ Indole 3 acetaldehyde [extracellular space] | several | - | - | -
ILEt2r: L isoleucine reversible transport via proton symport | H+ [extracellular space] + L-Isoleucine [extracellular space] ⇌ H+ [cytosol] + L-Isoleucine [cytosol] | several | - | - | -
LCTSabc: Lactose transport via ABC system (import) | ATP [cytosol] + H2O [cytosol] + Lactose [extracellular space] → ADP [cytosol] + H+ [cytosol] + Lactose [cytosol] + Phosphate [cytosol] | several | - | uspA and uspB and uspC | -
LEUt2r: L leucine reversible transport via proton symport | H+ [extracellular space] + L-Leucine [extracellular space] ⇌ H+ [cytosol] + L-Leucine [cytosol] | several | - | - | -
LYSt5r: LYStiDF | L-Lysine [extracellular space] ⇌ L-Lysine [cytosol] | several | - | rocE | -
MALTHPabc | ATP [cytosol] + H2O [cytosol] + Maltoheptaose [extracellular space] → ADP [cytosol] + H+ [cytosol] + Maltoheptaose [cytosol] + Phosphate [cytosol] | several | - | sugA and sugB and sugC | -
MALTabc: Maltose transport via ABC system | ATP [cytosol] + H2O [cytosol] + Maltose [extracellular space] → ADP [cytosol] + H+ [cytosol] + Maltose [cytosol] + Phosphate [cytosol] | several | 3.6.3.19 | (uspA and uspB and uspC) or (lpqY and sugA and sugB and sugC) or (Rv2038c and Rv2039c and Rv2040c and Rv2041c) | -
MALt2r: L malate reversible transport via proton symport | H+ [extracellular space] + L-Malate [extracellular space] ⇌ H+ [cytosol] + L-Malate [cytosol] | several | - | dctA | -
MEOHt2: Methanol diffusion | Methanol [extracellular space] ⇌ Methanol [cytosol] | several | - | - | -
NH4t: Ammonia reversible transport | Ammonium [extracellular space] ⇌ Ammonium [cytosol] | several | - | amt | -
METabc: L-methionine transport via ABC system | ATP [cytosol] + H2O [cytosol] + L-Methionine [extracellular space] → ADP [cytosol] + H+ [cytosol] + L-Methionine [cytosol] + Phosphate [cytosol] | several | - | - | -
MGt5: Magnesium transport in/out via permease (no H+) | Magnesium [cytosol] ⇌ Magnesium [extracellular space] | several | - | corA | -
NARK: Nitrite transport, extracellular | Nitrite [cytosol] → Nitrite [extracellular space] | several | - | (narK2 and narK1 and narK3) or narU | -
NAt: Sodium transport (uniport) | Sodium [extracellular space] ⇌ Sodium [cytosol] | several | - | yjcE | -
NOt: NO transport (diffusion) | Nitric oxide [extracellular space] ⇌ Nitric oxide [cytosol] | several | - | - | -
PDIMAT: Pdima translocase | Phthiocerol dimycocerosate A (Mtb) [cytosol] → Phthiocerol dimycocerosate A (Mtb) [extracellular space] | several | - | mmpL7 and drrA and drrB and drrC and lppX | -
PROabc: L-proline transport via ABC system | ATP [cytosol] + H2O [cytosol] + L-Proline [extracellular space] → ADP [cytosol] + H+ [cytosol] + Phosphate [cytosol] + L-Proline [cytosol] | several | - | proZ and proW and proV and proX | -
PROt2r: L proline reversible transport via proton symport | H+ [extracellular space] + L-Proline [extracellular space] ⇌ H+ [cytosol] + L-Proline [cytosol] | several | - | - | -
PHDCAt | Phenol palmitic acid [extracellular space] ⇌ Phenol palmitic acid [cytosol] | several | - | - | -
PHEt2r: L phenylalanine reversible transport via proton symport | H+ [extracellular space] + L-Phenylalanine [extracellular space] ⇌ H+ [cytosol] + L-Phenylalanine [cytosol] | several | - | - | -
PIabc: Phosphate transport via ABC system | ATP [cytosol] + H2O [cytosol] + Phosphate [extracellular space] → ADP [cytosol] + H+ [cytosol] + 2 Phosphate [cytosol] | several | 3.6.3.27 | (pstS1 and pstA2 and pstC1 and pstB) or (pstS2 and pstA1 and pstC2 and pstB) or (pstS3 and pstA1 and pstB) or pitA or pitB or phoT or (pstC1 and pstA1 and pstB and pstA2 and pstC2) | -
PYRt2: Pyruvate transport in via proton symport | H+ [extracellular space] + Pyruvate [extracellular space] ⇌ H+ [cytosol] + Pyruvate [cytosol] | several | - | nanT | -
PPAtr: Propionate transport, diffusion | Propionate (n-C3:0) [extracellular space] ⇌ Propionate (n-C3:0) [cytosol] | several | - | - | -
RIBabc: D-ribose transport via ABC system | ATP [cytosol] + H2O [cytosol] + D-Ribose [extracellular space] → ADP [cytosol] + H+ [cytosol] + Phosphate [cytosol] + D-Ribose [cytosol] | several | 3.6.3.17 | (uspA and uspB and uspC) or (lpqY and sugA and sugB and sugC) or (Rv2038c and Rv2039c and Rv2040c and Rv2041c) | -
PPDIMAT: Ppdima translocase | Phenol phthiocerol dimycocerosate (Mtb) [cytosol] → Phenol phthiocerol dimycocerosate (Mtb) [extracellular space] | several | - | mmpL7 and drrA and drrB and drrC and lppX | -
O2t: O2 transport  diffusion | O2 [extracellular space] ⇌ O2 [cytosol] | several | - | - | -
TSULabc: Thiosulfate transport via ABC system | ATP [cytosol] + H2O [cytosol] + Thiosulfate [extracellular space] → ADP [cytosol] + H+ [cytosol] + Phosphate [cytosol] + Thiosulfate [cytosol] | several | 3.6.3.25 | cysA1 and cysW and cysT and subI and Rv1739c | -
SERt2r: L serine reversible transport via proton symport | H+ [extracellular space] + L-Serine [extracellular space] ⇌ H+ [cytosol] + L-Serine [cytosol] | several | - | cycA | -
TTDCAt2: Tetradecanoate transport via proton symport | H+ [extracellular space] + Tetradecanoate (n-C14:0) [extracellular space] → H+ [cytosol] + Tetradecanoate (n-C14:0) [cytosol] | several | - | - | -
OCDCAt2: Octadecanoate transport via proton symport | H+ [extracellular space] + Octadecanoate (n-C18:0) [extracellular space] → H+ [cytosol] + Octadecanoate (n-C18:0) [cytosol] | several | - | - | -
TYRt2r: L tyrosine reversible transport via proton symport | H+ [extracellular space] + L-Tyrosine [extracellular space] ⇌ H+ [cytosol] + L-Tyrosine [cytosol] | several | - | - | -
SKMt2 | H+ [extracellular space] + Shikimate [extracellular space] ⇌ H+ [cytosol] + Shikimate [cytosol] | several | - | Rv1200 | -
SULabc: Sulfate transport via ABC system | ATP [cytosol] + H2O [cytosol] + Sulfate [extracellular space] → ADP [cytosol] + H+ [cytosol] + Phosphate [cytosol] + Sulfate [cytosol] | several | 3.6.3.25 | cysA1 and cysW and cysT and subI and Rv1739c | -
ORNt: Ornithine transport via diffusion | Ornithine [extracellular space] ⇌ Ornithine [cytosol] | several | - | rocE | -
THRt2r: L threonine reversible transport via proton symport | H+ [extracellular space] + L-Threonine [extracellular space] ⇌ H+ [cytosol] + L-Threonine [cytosol] | several | - | Rv3737 | -
VALt2r: L valine reversible transport via proton symport | H+ [extracellular space] + L-Valine [extracellular space] ⇌ H+ [cytosol] + L-Valine [cytosol] | several | - | - | -
TREabc: Trehalose  transport via ABC system | ATP [cytosol] + H2O [cytosol] + Trehalose [extracellular space] → ADP [cytosol] + H+ [cytosol] + Phosphate [cytosol] + Trehalose [cytosol] | several | - | sugA and sugB and sugC | -
GLNabc: L-glutamine transport via ABC system | ATP [cytosol] + L-Glutamine [extracellular space] + H2O [cytosol] → ADP [cytosol] + L-Glutamine [cytosol] + H+ [cytosol] + Phosphate [cytosol] | several | 3.6.3.21 | (Rv0072 and Rv0073) or (glnH and glnQ) | -
PACt2r | H+ [extracellular space] + Phenylacetic acid [extracellular space] ⇌ H+ [cytosol] + Phenylacetic acid [cytosol] | several | - | - | -
TRPt2r: L tryptophan reversible transport via proton symport | H+ [extracellular space] + L-Tryptophan [extracellular space] ⇌ H+ [cytosol] + L-Tryptophan [cytosol] | several | - | - | -
NIt5: Nickel transport in/out via permease(noH+) | Nickel [cytosol] ⇌ Nickel [extracellular space] | several | - | nicT | -
CHSTEROLt_1: MNXR1163 | ATP [cytosol] + Chsterol c [extracellular space] + H2O [cytosol] → ADP [cytosol] + Chsterol c [cytosol] + H+ [cytosol] + Phosphate [cytosol] | several | - | mce4A and mce4B and mce4C and mce4D and lprN and mce4F and yrbE4B and yrbE4A | -
HIAt: THIA Transport | 3-[(3aS,4S,5R,7aS)-5-hydroxy-7a-methyl-1-oxo-octahydro-1H-indene-4-carboxylate [extracellular space] ⇌ 3-[(3aS,4S,5R,7aS)-5-hydroxy-7a-methyl-1-oxo-octahydro-1H-indene-4-carboxylate [cytosol] | several | - | - | -
ACt2r_1: Acetate reversible transport via proton symport | Acetate [extracellular space] + H+ [cytosol] ⇌ Acetate [cytosol] + H+ [extracellular space] | several | - | - | -
NODCOAt: NODCOA IN | Nonadecan-1-ol-CoA [extracellular space] → Nonadecan-1-ol-CoA [cytosol] | several | - | - | -
4HBAt: MNXR68734 | 4-Hydroxy-benzyl alcohol [extracellular space] ⇌ 4-Hydroxy-benzyl alcohol [cytosol] | several | - | - | -
OCTSCOAt: OCTSCOA IN | Octacosanoyl-CoA [extracellular space] → Octacosanoyl-CoA [cytosol] | several | - | - | -
4ABZt: 4 Aminobenzoate mitochondrial transport via diffusion | 4-Aminobenzoate [cytosol] ⇌ 4-Aminobenzoate [extracellular space] | several | - | - | -
PYDXNtr: Pyridoxine transport via diffusion | Pyridoxine [extracellular space] ⇌ Pyridoxine [cytosol] | several | - | - | -
FORt: Formate transport via diffusion | Formate [extracellular space] ⇌ Formate [cytosol] | several | - | - | -
GLYCLTt: Glycolate transport via diffusion | Glycolate [extracellular space] ⇌ Glycolate [cytosol] | several | - | - | -
NO3t3: Nitrate transport in via proton symport | H+ [extracellular space] + Nitrate [cytosol] ⇌ H+ [cytosol] + Nitrate [extracellular space] | several | - | - | -
ADOCBLabc: MNXR81564 | Adenosylcobalamin [extracellular space] + ATP [cytosol] + H2O [cytosol] ⇌ Adenosylcobalamin [cytosol] + ADP [cytosol] + H+ [cytosol] + Phosphate [cytosol] | several | - | bacA | -
VIUB | ATP [cytosol] + Iron (Fe3+) [extracellular space] + H2O [cytosol] + 0.0005 Mycobactin S [cytosol] + 0.0005 Mycobactin T [cytosol] → ADP [cytosol] + Iron (Fe3+) [cytosol] + Phosphate [cytosol] | several | - | viuB and irtA and irtB | -
PC_TBt: T00157 | Phosphatidylcholine [extracellular space] ⇌ Phosphatidylcholine [cytosol] | several | - | - | -
AKGt2r_1: 2-oxoglutarate reversible transport via symport | 2-Oxoglutarate [extracellular space] + H+ [cytosol] ⇌ 2-Oxoglutarate [cytosol] + H+ [extracellular space] | several | - | - | -
ACALDt: Acetaldehyde reversible transport | Acetaldehyde [extracellular space] ⇌ Acetaldehyde [cytosol] | several | - | - | -
ETOHt3: Ethanol transport out via proton antiport | Ethanol [cytosol] + H+ [extracellular space] ⇌ Ethanol [extracellular space] + H+ [cytosol] | several | - | - | -
OCDCEAt: Octadecenoate  n C181  transport in via uniport | Octadecenoate (n-C18:1) [extracellular space] ⇌ Octadecenoate (n-C18:1) [cytosol] | several | - | - | -
UREAt_2: Urea transport via facilitate diffusion | H+ [extracellular space] + Urea [extracellular space] ⇌ H+ [cytosol] + Urea [cytosol] | several | - | - | -
BTNTe: Release of biotin across the basolatral membrane | Biotin [cytosol] ⇌ Biotin [extracellular space] | several | - | - | -
CHLabc: Choline transport via ABC system | ATP [cytosol] + Choline [extracellular space] + H2O [cytosol] → ADP [cytosol] + Choline [cytosol] + H+ [cytosol] + Phosphate [cytosol] | several | - | proZ and proW and proV and proX | -
CHLabc_rev: T00114b | ATP [cytosol] + Choline [cytosol] + H2O [cytosol] → ADP [cytosol] + Choline [extracellular space] + H+ [cytosol] + Phosphate [cytosol] | several | - | proZ and proW and proV and proX | -
Cuabc: Copper transport via ABC system | ATP [cytosol] + Copper [extracellular space] + H2O [cytosol] → ADP [cytosol] + Copper [cytosol] + H+ [cytosol] + Phosphate [cytosol] | several | 3.6.3.4 | ctpA or ctpB | -
Cut1: Copper export via ATPase | ATP [cytosol] + Copper [cytosol] + H2O [cytosol] → ADP [cytosol] + Copper [extracellular space] + H+ [cytosol] + Phosphate [cytosol] | several | 3.6.3.4 | ctpA or ctpB | -
Kabc: Potassium ABC transporter | ATP [cytosol] + H2O [cytosol] + Potassium [extracellular space] → ADP [cytosol] + H+ [cytosol] + Potassium [cytosol] + Phosphate [cytosol] | several | 3.6.3.10, 3.6.3.12 | (kdpA and kdpB and kdpC) or (Rv1373 or Rv2267c or Rv3529c) | -
NAKtr | Potassium [cytosol] + Sodium [extracellular space] → Potassium [extracellular space] + Sodium [cytosol] | several | - | Rv3236c | -
Kt1: Potassium transport via uniport (facilitated diffusion) | Potassium [extracellular space] → Potassium [cytosol] | several | - | ceoB and ceoC | -
Mn2t | 2 H+ [cytosol] + Manganese [extracellular space] ⇌ 2 H+ [extracellular space] + Manganese [cytosol] | several | - | mntH | -
MNabc_rev: T0034b | ATP [cytosol] + H2O [cytosol] + Manganese [cytosol] → ADP [cytosol] + H+ [cytosol] + Manganese [extracellular space] + Phosphate [cytosol] | several | 3.6.3.35 | Rv2059 and Rv2060 and Rv2061c | -
L_LACt2r: L lactate reversible transport via proton symport | H+ [extracellular space] + L-Lactate [extracellular space] ⇌ H+ [cytosol] + L-Lactate [cytosol] | several | - | Rv0191 | -
L_LACt3: L LACt3 | H+ [extracellular space] + L-Lactate [cytosol] → H+ [cytosol] + L-Lactate [extracellular space] | several | - | Rv0191 | -
SUCCt2r: Succinate transport via proton symport | H+ [extracellular space] + Succinate [extracellular space] ⇌ H+ [cytosol] + Succinate [cytosol] | several | - | dctA | -
TARTRt7: Tartrate/succinate antiporter | Succinate [cytosol] + L-tartrate [extracellular space] ⇌ Succinate [extracellular space] + L-tartrate [cytosol] | several | - | Rv1672c | -
MOBDabc: Molybdate transport via ABC system | ATP [cytosol] + H2O [cytosol] + Molybdate [extracellular space] → ADP [cytosol] + H+ [cytosol] + Molybdate [cytosol] + Phosphate [cytosol] | several | 3.6.3.29 | modA and modB and modC | -
MOBDabc_rev: T06232b | ATP [cytosol] + H2O [cytosol] + Molybdate [cytosol] → ADP [cytosol] + H+ [cytosol] + Molybdate [extracellular space] + Phosphate [cytosol] | several | 3.6.3.29 | modA and modB and modC | -

Genes: proZ, proW, proV, proX, corA, Rv0143c, ctpA, ctpB, rocE, cycA, ansP1, ansP2, gabP, ctpI, chaA, ugpC, ugpB, ugpE, ugpA, dctA, oppA, oppD, oppC, oppB, sugI, uspA, uspB, uspC, lpqY, sugA, sugB, sugC, Rv2038c, Rv2039c, Rv2040c, Rv2041c, kdpA, kdpB, kdpC, Rv1373, Rv2267c, Rv3529c, ceoB, ceoC, mntH, Rv0191, amt, Rv3236c, narK2, narK1, narK3, narU, yjcE, mmpL7, drrA, drrB, drrC, lppX, pstS1, pstA2, pstC1, pstB, pstS2, pstA1, pstC2, pstS3, pitA, pitB, phoT, nanT, cysA1, cysW, cysT, subI, Rv1739c, Rv1200, Rv1672c, Rv3737, Rv0072, Rv0073, glnH, glnQ, nicT, mce4A, mce4B, mce4C, mce4D, lprN, mce4F, yrbE4B, yrbE4A, modA, modB, modC, Rv2059, Rv2060, Rv2061c, bacA, viuB, irtA, irtB